protein phosphatase type 2A complex (Rts1p)
Organism: Saccharomyces cerevisiae S288C
Source: CYC2008 curated catalogue

Subunits:
- PPH21
- RTS1
- TPD3

Method: Affinity Capture-Western
References: PMID 17550305